Reaction catalysed:
- cyclohexane-1-carbonyl-CoA + oxidized [electron-transfer flavoprotein] + H(+) = cyclohex-1-ene-1-carbonyl-CoA + reduced [electron-transfer flavoprotein]
Rhea reactions: cyclohexane-1-carbonyl-CoA + oxidized [electron-transfer flavoprotein] + H(+) = cyclohex-1-ene-1-carbonyl-CoA + reduced [electron-transfer flavoprotein] (RHEA:38935)
Cofactors recorded on its proteins: FAD (2)

Swiss-Prot proteins (2 in 2 organisms):
- Geobacter metallireducens (strain ATCC 53774 / DSM 7210 / GS-15): Gmet_3307 (Q39QF4)
- Syntrophus aciditrophicus (strain SB): SYNAS_02210 (Q2LQP0)

This is EC 1.3.8.11, cyclohexane-1-carbonyl-CoA dehydrogenase (electron-transfer flavoprotein).
Other names: cyclohexane-1-carbonyl-CoA dehydrogenase
Class: Oxidoreductases (EC 1.-.-.-) > Acting on the CH-CH group of donors (EC 1.3.-.-) > With a flavin as acceptor (EC 1.3.8.-)
Comments:
- The enzyme, characterized from the strict anaerobic bacterium Syntrophus aciditrophicus, is involved in production of cyclohexane-1-carboxylate, a by-product produced by that organism during fermentation of benzoate and crotonate to acetate.
